Candidate Homo sapiens genes, from OCR of the figure and alias matching: KEAP1, CUL3, MAF, PROX1

Caption: Gene expression analysis by IPA software (FC ≥ 1.5 and p value < 0.001) showing nuclear factor erythroid 2-related factor 2 (NRF2) oxidative stress response path design activated in NR8383 cells after exposure to ¼ IC50 of NM403 for 4 h. Only upregulated genes implicated in this pathway are shown. Double bold line means that we have a complex
Paper: Genes expression profiling of alveolar macrophages exposed to non-functionalized, anionic and cationic multi-walled carbon nanotubes shows three different mechanisms of toxicity. Sara Nahle, et al. J Nanobiotechnology. 2020;18:36. PMC7041258, F4
Pathway figure: Gene expression analysis by IPA software (FC ≥ 1.5 and p value < 0.001) showing nuclear factor erythroid 2-related factor 2 (NRF2) oxidative stress response path design activated in NR8383 cells after exposure to ¼ IC50 of NM403 for 4 h
